Organism: Homo sapiens
Source: UniProt tissue, tissue

Members (3):
IQSEC3, POMGNT1, SHC1

Category: Mature neurons